Transcription factor: HDAC9 (histone deacetylase 9)
Species: Homo sapiens
Database: TRRUST v2
Content: regulatory links found by sentence-based text mining and checked by hand

Activated targets (2):
- MMP13 (matrix metallopeptidase 13): PMID 18054336
- CDKN2A (cyclin dependent kinase inhibitor 2A): PMID 19122829

Repressed targets (13):
- CITED2 (Cbp/p300 interacting transactivator with ED-rich tail 2): PMID 18054336
- DIRAS3 (DIRAS family GTPase 3): PMID 16158053
- ESR1 (estrogen receptor 1): PMID 19185986
- HSPA5 (heat shock protein family A (Hsp70) member 5): PMID 19417144
- IGFBP1 (insulin like growth factor binding protein 1): PMID 12609987
- MEF2A (myocyte enhancer factor 2A): PMID 12242305, 15194749
- MYEF2 (myelin expression factor 2): PMID 10487760
- NFKB1 (nuclear factor kappa B subunit 1): PMID 15964798
- PRL (prolactin): PMID 12609987
- RELA (RELA proto-oncogene, NF-kB subunit): PMID 15964798
- STAT6 (signal transducer and activator of transcription 6): PMID 21106524
- TNFRSF10B (TNF receptor superfamily member 10b): PMID 15964798
- TP53 (tumor protein p53): PMID 15964798

Targets reported both ways (1):
- CFLAR (CASP8 and FADD like apoptosis regulator): PMID 20087862, 15540114

Targets, direction not stated (2):
- APP (amyloid beta precursor protein): PMID 20145244
- IL18 (interleukin 18): PMID 11944905
